Reaction: 50 CTP + 1,2-diacyl-sn-glycerol 3-phosphate = 50 diphosphate + CDP-diacylglycerol
Not balanced or not checked.
Compounds:
- CTP (MNXM1103718; chebi:37563), C9H12N3O14P3, charge -4, SMILES NC1=NC(=O)N([C@@H]2O[C@H](COP(=O)([O-])OP(=O)([O-])OP(=O)([O-])[O-])[C@@H](O)[C@H]2O)C=C1
- 1,2-diacyl-sn-glycerol 3-phosphate (MNXM1107828; seedM:cpd11422), C5H5O8P*2, charge -2, SMILES [*]C(=O)OCC(COP(=O)([O-])[O-])OC([*])=O
- diphosphate (MNXM11; chebi:33019), HO7P2, charge -3, SMILES [H]OP(=O)([O-])OP(=O)([O-])[O-]
- CDP-diacylglycerol (MNXM732256; seedM:cpd11427), C14H17N3O15P2*2, charge -2, SMILES [*]C(=O)OC[C@H](COP(=O)([O-])OP(=O)([O-])OC[C@H]1O[C@@H](N2C=CC(N)=NC2=O)[C@H](O)[C@@H]1O)OC([*])=O

The same reaction in each source database:
- ModelSEED: CTP + H+ + 0.02 1,2-diacyl-sn-glycerol 3-phosphate = PPi + 0.02 CDP-diacylglycerol

Names: phosphatidate cytidylyltransferase reversible; PHCYTr_PA

Source identifiers: ModelSEED rxn13889
MetaNetX MNXR144898
